Possible Homo sapiens genes, matched automatically to the figure's text: ATG9A, ACE2, TMPRSS2, PINK1, MAVS, IRF3, TBK1, TRAF3, CGAS, TLR9, NLRP3

Caption: Mechanism of SARS-CoV-2 entry, mitochondrial damage sensing and innate immune dysregulation. Viral particles enter cells via the angiotensin-converting enzyme 2 (ACE2) receptor and TMPRSS2 protease. In normally functioning cells various mechanisms exist to warn of mitochondrial damage and viral infection, most notably via retinoic acid inducible gene-1 and mitochondrial antivirus signalling protein (RIG-1-MAVS), cyclic GMP–AMP synthase and stimulator of interferon genes (cGAS-STING) signalling, Toll-like receptor-9 (TLR9) and activation of the NOD-, LRR -and pyrin domain containing protein 3 (NLRP3) inflammasome. Damage to mitochondria resulting in the production of ROS initiates mitophagy via the PTEN-induced kinase 1 (PINK1)-Parkin E3 ubiquitin ligase pathway. Infection of cells by SARS-CoV-2 disrupts these axes at a number of control points and causes widespread aberration to systems of innate immunity. Abbreviations: ACE2—angiotensin-converting enzyme 2; ATG9A—autophagy-related protein 9A; cGAMP—cyclic GMP-AMP; cGAS—cyclic GMP-AMP synthase; dsRNA—double-stranded RNA; ETC—electron transport chain; IL-1β—interleukin 1 beta; IL18—interleukin 18; IL-6—interleukin 6; IFN I—type I interferon; IFN III—type III interferon; MAVS—mitochondrial antiviral-signalling protein; NFκB—nuclear factor kappa-light-chain-enhancer of activated B cells; NSP—non-structural protein, ORF—open reading frame; Parkin—E3 ubiquitin-protein ligase parkin; ROS—reactive oxygen species; STING—stimulator of interferon genes; TBK1—TANK-biding kinase 1; TMPRSS2—transmembrane protease, Serine 2; TLR9—Toll-like receptor 9; Tom20—translocase of outer mitochondrial membrane 20; TRAF3—TNF receptor-associated factor 3; mtDNA—mitochondrial DNA. Pink objects indicate material of viral origin, blue objects indicate self-material. (Created with BioRender.com)
Paper: Post-Acute Sequelae and Mitochondrial Aberration in SARS-CoV-2 Infection. Charles Ward, et al. Int J Mol Sci. 2024 Aug;25(16). PMC11354507, F1
Pathway figure: SARS-CoV-2 entry, mitochondrial damage sensing and innate immune dysregulation
